FAM193B (family with sequence similarity 193, member B)
Signalling relations curated in SPIKE. Organism: Homo sapiens.

Interacts with: LDOC1 (Y2H) [PMID 16189514]; ATXN1 (Y2H) [PMID 16713569]